Ortholog: protein shisa-5
KEGG ortholog K10135
Symbol: SHISA5, SCOTIN

## Pathways
* p53 signaling pathway (map04115)

## Genes in model organisms
* Homo sapiens (human): SHISA5
* Mus musculus (house mouse): Shisa5
* Rattus norvegicus (rat): Shisa5
* Danio rerio (zebrafish): shisa10.1

## References
* Bourdon JC et al. Scotin, a novel p53-inducible proapoptotic protein located in the ER and the nuclear membrane. J Cell Biol 158:235-46 (2002) PMID:12135983
